A compound

Properties:
* Formula: C15H14O4
* Exact mass: 258.0892
* Mol weight: 258.27

Classification:
* Phytochemical compounds > Phenylpropanoids > Coumarins > Furanocoumarins

Name of this compound: Peucedanin
KEGG compound C09283

Cross-references:
* CAS: 133-26-6
* PubChem: 11474
* ChEBI: 8034
* KNApSAcK: C00002491
* NIKKAJI: J5.586G
